UMP biosynthesis via de novo pathway in Synechococcus sp. (strain RCC307)

Class: Pyrimidine metabolism

Sub-pathway: (S)-dihydroorotate from bicarbonate
Step 1 of 3: Carbamoyl phosphate synthase small chain, gene carA (SynRCC307_1331), UniProt A5GTM5, EC 6.3.5.5
  hydrogencarbonate + L-glutamine + 2 ATP + H2O = carbamoyl phosphate + L-glutamate + 2 ADP + phosphate + 2 H(+) [RHEA:18633]
  L-glutamine + H2O = L-glutamate + NH4(+) [RHEA:15889]
  Evidence for the pathway: by sequence model
Step 2 of 3: Aspartate carbamoyltransferase catalytic subunit, gene pyrB (SynRCC307_2204), UniProt A5GW48, EC 2.1.3.2
  carbamoyl phosphate + L-aspartate = N-carbamoyl-L-aspartate + phosphate + H(+) [RHEA:20013]
  Evidence for the pathway: by sequence model
Step 3 of 3: Dihydroorotase, gene pyrC (SynRCC307_0409), UniProt A5GR03, EC 3.5.2.3
  (S)-dihydroorotate + H2O = N-carbamoyl-L-aspartate + H(+) [RHEA:24296]
  Cofactors: Zn(2+)
  Evidence for the pathway: by sequence model
